EC 3.6.3.17: monosaccharide-transporting ATPase (BRENDA)
Reaction: ATP + H2O + monosaccharide/out = ADP + phosphate + monosaccharide/in
Class: Hydrolases > Acting on acid anhydrides > Acting on acid anhydrides to catalyse transmembrane movement of substances
Synonyms: ABC transporter, ATP binding protein (glucose), ABC-ATPase GlcV, GlcV, glucose ABC transporter, SSO2850